Reaction: (2E,13Z)-docosadienoyl-CoA (MNXM145968) + H2O (WATER) = (3R)-hydroxy-(13Z)-docosenoyl-CoA (MNXM145993)
Mass and charge balanced.

The same reaction in each source database:
- MetaCyc: (3R,13Z)-3-hydroxydocos-13-enoyl-CoA => (2E,13Z)-docos-2,13-dienoyl-CoA + H2O
- Rhea: (3R)-hydroxy-(13Z)-docosenoyl-CoA = (2E,13Z)-docosadienoyl-CoA + H2O

Names: very-long-chain (3R)-3-hydroxyacyl-CoA dehydratase
EC numbers: 4.2.1.134 (very-long-chain (3R)-3-hydroxyacyl-CoA dehydratase)
Source identifiers: MetaCyc RXN-20381, Rhea 39259
MetaNetX MNXR167594
